Organism: Xanthobacter versatilis

Sub-pathway: N-acetyl-alpha-D-glucosamine 1-phosphate from alpha-D-glucosamine 6-phosphate (route II)
Step 2 of 2: Bifunctional protein GlmU, gene glmU (Xaut_4419), UniProt A7INP6, EC 2.7.7.23, 2.3.1.157
  alpha-D-glucosamine 1-phosphate + acetyl-CoA = N-acetyl-alpha-D-glucosamine 1-phosphate + CoA + H(+) [RHEA:13725]
  N-acetyl-alpha-D-glucosamine 1-phosphate + UTP + H(+) = UDP-N-acetyl-alpha-D-glucosamine + diphosphate [RHEA:13509]
  Cofactors: Mg(2+)
  Location: Cytoplasm
  Evidence for the pathway: by sequence model

Sub-pathway: UDP-N-acetyl-alpha-D-glucosamine from N-acetyl-alpha-D-glucosamine 1-phosphate
Step 1 of 1: Bifunctional protein GlmU, gene glmU (Xaut_4419), UniProt A7INP6, EC 2.7.7.23, 2.3.1.157
  alpha-D-glucosamine 1-phosphate + acetyl-CoA = N-acetyl-alpha-D-glucosamine 1-phosphate + CoA + H(+) [RHEA:13725]
  N-acetyl-alpha-D-glucosamine 1-phosphate + UTP + H(+) = UDP-N-acetyl-alpha-D-glucosamine + diphosphate [RHEA:13509]
  Cofactors: Mg(2+)
  Location: Cytoplasm
  Evidence for the pathway: by sequence model

Pathway: UDP-N-acetyl-alpha-D-glucosamine biosynthesis (nucleotide-sugar biosynthesis) in Xanthobacter versatilis.
